Ligand: Sema4f
Organism: Mus musculus
Protein name: Semaphorin-4F

Receptors in cell-cell communication lists:
Nrp2 (Neuropilin-2): listed by Baccin 2020, Cain 2020, LIANA mouse consensus, OmniPath ligrecextra, Skelly 2018; membrane ligand; curators' verdict: not expressed; PMID 9856463